Type: protein
Organism: Homo sapiens

Targets:
- [this protein] destabilizes AKT1 by polyubiquitination. PMID 21333377
- [this protein] destabilizes AKT2 by polyubiquitination. PMID 21333377
- [this protein] destabilizes CD3D by polyubiquitination. PMID 17314412
- [this protein] destabilizes MDM2 by polyubiquitination. PMID 21333377
- [this protein] destabilizes [this protein] by polyubiquitination. PMID 31744379
- [this protein] destabilizes NR4A1 by ubiquitination. PMID 30224829

Regulator: TRIM13
Identifier: O60858
Protein name: E3 ubiquitin-protein ligase TRIM13